Uses of antibody-based biologics
Conceptual Approaches to Modulating Antibody Effector Functions and Circulation Half-Life. Kevin O. Saunders. Front Immunol. 2019;10:1296. PMC6568213, F1

Uses of antibody-based biologics. The type of Fc optimization undertaken for an antibody depends on the desired function of the antibody in vivo. Antibody-based biologics are principally used as adaptor molecules for effector cell recruitment to targets, inducers of the classical complement pathway, agonists, or antagonists. (A) Antibody biologics can be used to opsonize target cells or pathogens and recruit effector cells to kill or phagocytose the target cell or pathogen. (i) Antibodies bind to the antigen via their Fabs and recruit effector cells via their Fc interacting with Fc receptors. Recruitment of the effector cell to the target cell and release of cytotoxic molecules, such as granzyme and perforin results in target cell killing. Alternatively, (ii) effector cells can bind to the Fc of an antibody that has opsonized a pathogen, and subsequently phagocytose the pathogen via antibody-dependent cellular phagocytosis (ADCP). Much of the Fc engineering effort has been focused on improving Fc affinity for various activating FcγRs. The improvement of Fc affinity for FcγRs has led to augmented ADCC and ADCP activity for the optimized antibody-based biologic. (B) Antibodies can kill target cells through the initiation of the complement pathway. The initial step in initiating the complement pathway is the binding of complement protein 1q (C1q). (i) C1q binds to the Fc of antibodies in complex with antigen. Specific mutations have been introduced into the Fc of antibodies to enhance Fc binding affinity to C1q. (C) Agonistic antibody-based molecules are designed to bind to ligand and induce signaling by crosslinking a membrane-bound receptor. (i) Binding of both Fab arms crosslinks the cell receptor and (ii) subsequent phosphorylation of intracellular signal transducers potentiates the receptor signaling. These types of antibody-based biologics do not require Fc function; hence these molecules are prime candidates for Fc optimization that silences FcγR and complement binding. (D) Antagonistic antibody-based biologics bind to a target molecule and prevent the function of that protein either directly or by blocking its ligand from binding. (i) Typically the ligand binds to its receptor, (ii) but in the presence of the antagonistic antibody the receptor binding site is competitively or allosterically blocked. The lack of ligand binding prevents intracellular signaling by the membrane-bound receptor. In this instance, Fc effector functions are not needed and thus mutations that silence Fc effector function can be employed to optimize these types of biologics.
